Organism: Homo sapiens
Source: UniProt family, family

Members (8):
HSF1, HSF2, HSF4, HSF5, HSFX2, HSFX3, HSFX4, HSFY2

Category: HSF